The kynurenine pathway (KP) and its suggested role in Alzheimer’s disease (AD) pathogenesis
Effects of the Novel IDO Inhibitor DWG-1036 on the Behavior of Male and Female 3xTg-AD Mice. Emre Fertan, et al. Front Pharmacol. 2019;10:1044. PMC6773979, F1

The kynurenine pathway (KP) and its suggested role in Alzheimer’s disease (AD) pathogenesis. Although 5% of tryptophan is converted to serotonin by tryptophan hydroxylase, the remainder gets metabolized by the KP. Indoleamine 2,3-dioxygenase (IDO) and tryptophan 2,3-dioxygenase (TDO) are the rate-limiting enzymes of the KP, which metabolize tryptophan to N-formyl-kynurenine, which is further metabolized into kynurenine, 3-hydroxykynurenine (3-HK), 3-hydroxyanthranilic acid, quinolinic acid (QA), and eventually, nicotinamide adenine dinucleotide (NAD). Kynurenine is converted to anthranilic acid and kynurenic acid, which is neuroprotective. 3-Hydroxykynurenine is neurotoxic and can be converted to xanthurenic acid. 3-Hydroxyanthranilic acid is converted to picolinic acid, which is neuroprotective, whereas QA is neurotoxic (; ). The involvement of the KP in AD pathogenesis is caused by the elevation of IDO by amyloid beta 42 (Aβ42) and interferon gamma (INF-ɣ), resulting in neurodegeneration and the cognitive and behavioral deficits shown in AD. It is proposed that the IDO inhibitor DWG-1036 will act to reduce the neurobehavioral deficits seen in AD. RED = neurodegenerative processes; BLUE = neuroprotective processes.
